Pathway figure: Mechanisms Driving Palmitate-Mediated Neuronal Dysregulation in the Hypothalamus
Paper: Mechanisms Driving Palmitate-Mediated Neuronal Dysregulation in the Hypothalamus. Calvin V. Lieu, et al. Cells. 2021 Nov;10(11):3120. PMC8617942, F2
Possible Homo sapiens genes, matched automatically to the figure's text: SOCS3, LEP, STAT3, POMC, LEPR, JAK2, NPY

Caption: Hypothalamic leptin signaling. Leptin binds to LepR on the cell membrane, inducing the phosphorylation of JAK2, which in turn phosphorylates STAT3, and causes the translocation of STAT3 to the nucleus. In the nucleus, p-STAT3 induces the expression of Pomc and Socs3 and represses the expression of Npy, miR-488, and miR-384-3p. SOCS3 negatively feeds back to inhibit JAK2 phosphorylation. miR-488 and miR-384-3p target the 3′-UTR of Pomc mRNA and inhibit its expression. miR-200a targets the 3′-UTR of LepR, inhibiting its expression and reducing leptin sensitivity. Socs3 is targeted by miR-19a and can enhance JAK2-STAT3 signaling. Palmitate directly induces leptin resistance by inducing inflammation and ER stress, resulting in the activation of PTP1B and SOCS3. Excess palmitate can also induce leptin resistance by chronically increasing circulating leptin, leading to overactivation of the signaling pathway.
